Caption: Abnormal RNA stability in neurodegenerative disease. Here we compare how normal pathways (left column) are disrupted in disease (right column). RNA Sequestration: There is constant flux between pools of RNA transcripts that are actively being translated (the polysome), those sequestered in stress granules, and those associated with P-bodies. In disease states, increased stress granule formation or reduced stress granule dissociation disrupts the equilibrium, resulting in fewer transcripts undergoing translation. Repeat Expansions and RNA Foci: Transcripts containing repeat expansions form secondary structures such as hairpin loops and G-quadruplexes that are often stabilized in nuclear foci, which also sequester RNA-binding proteins (green circles). These transcripts also generate proteins via RAN translation that can disrupt membraneless organelles involved in RNA splicing and processing. RNA Transport and the Exosome: Mutations in THO, Gle1, and other components of the RNA export pathway result in nuclear RNA retention and degradation via the exosome complex. Mutations in exosome components can inhibit RNA turnover and further disrupt RNA homeostasis. Alternative Splicing: Mutations that disrupt splice sites, or dysfunction of splicing regulators such as TDP43, result in the inclusion of unannotated or “cryptic” exons (pink). These transcripts are often targeted for nonsense-mediated decay. Retrotransposons: These transposable elements insert themselves into the genome, often disrupting open reading frames or splice sites. The transcripts that are transcribed from these regions are often faulty, and are targeted for RNA decay.
Paper: RNA Degradation in Neurodegenerative Disease. Kaitlin Weskamp, et al. Adv Neurobiol. 2018;20:103-142. PMC6498147, F2
Pathway figure: Abnormal RNA stability in neurodegenerative disease
